# inner mitochondrial membrane
Organism: Homo sapiens
Source: LOCATE, location

Members (4):
1. AFG2A, DHODH, PDE3A, TIMM17A